Pathway figure: Identification of TCF1+ progenitor exhausted T cells in THRLBCL may predict a better response to PD-1/PD-L1 blockade
Paper: The identification of TCF1+ progenitor exhausted T cells in THRLBCL may predict a better response to PD-1/PD-L1 blockade. Valentina Tabanelli, et al. Blood Adv. 2022 Aug 9;6(15):4634-4644. PMC9636403, F1
Possible Homo sapiens genes, matched automatically to the figure's text: SET, CD8A, CD28, CCR5, CCL13, CCR2, ITK, PMCH, C3AR1, ZAP70, FPR2, CCL19, CXCR3, CX3CR1, CCR1, CXCL16, CXCR6, CCL23, HLA-G, HLA-C, IRF1, MX1, IFITM2, IFIT1, HLA-A, HLA-B, IFITM1, IFIT2, CD2, CD8B, ENG, CD3G, CD3E, CD274, CD4, CD247, CD3D, PDCD1LG2, PRF1

Caption: Coexpression network of THRLBCL immune genes. (A) The 3 highest score gene modules identified in the discovery set were interrogated in terms of functional pathway analysis by using the Metascape tool. Each gene is colored in light blue, light green, and dark green according to the gene module to which they belong. (B) Three high score gene modules were identified in the in silico set by using Metascape. Each gene is colored in red, purple, and blue according to the different membership module. In panels A and B, the genes are represented by circles, proportional in size to the number of genes of each module. The thickness of edges indicates the similarity score. The red dashed line highlights the axis PD-1/CD274 (PD-L1).
